Relations of Homo sapiens AZI2 in Comparative Toxicogenomics Database, through Pathway Commons
Gene-to-gene relations here were derived automatically, often by joining two papers through a shared chemical. They need not mean that one gene acts on the other.

AZI2 has its state changed by SLC10A1 [PMID 27129696, 32209977].
AZI2 is affected by 5-aza-2'-deoxycytidine [PMID 17891453]; acrylamide [PMID 32763439]; all-trans-retinoic acid [PMID 33167477]; bisphenol A [PMID 31601247]; cannabidiol [PMID 27918106]; clorgyline [PMID 19691856]; cobalt dichloride [PMID 19320972, 19376846]; cyclosporin A [PMID 20106945, 25562108, 27989131]; decabromodiphenyl ether [PMID 24834073]; doxorubicin [PMID 29803840]; ethyl methanesulfonate [PMID 23649840]; fluorescein 5-isothiocyanate; formaldehyde [PMID 23649840]; fulvestrant [PMID 31601247]; hydrogen peroxide [PMID 18951874]; methyl methanesulfonate [PMID 23649840]; methylmercury chloride [PMID 28001369]; ochratoxin A [PMID 30559759]; silver molecular entity [PMID 29703973]; sodium arsenite [PMID 28595984, 34032870]; sunitinib [PMID 31533062]; theophylline [PMID 18951874]; thimerosal [PMID 27188386]; trichostatin A [PMID 17891453]; valproic acid [PMID 23179753, 24935251, 27188386, 28001369, 29154799].